Relations of Homo sapiens BMPER in Comparative Toxicogenomics Database, through Pathway Commons
This database curates links between chemicals and genes. Its gene-to-gene pairs are inferred by rule, often only because both genes are linked to the same chemical, so the cited papers may not show a direct effect.

BMPER has its expression controlled by NOG [PMID 27188386].
BMPER is affected by (-)-epigallocatechin 3-gallate [PMID 22079256]; 1-nitropyrene [PMID 19041380]; 2-palmitoylglycerol [PMID 37199045]; 3-Nitrobenzanthrone [PMID 34036453]; 4,4'-sulfonyldiphenol [PMID 31601247]; Arsenic [PMID 24675094]; CGP 52608 [PMID 28238834]; Licochalcone B [PMID 33647349]; N(alpha)-methyl-L-tryptophan [PMID 31054353]; S-(1,2-dichlorovinyl)-L-cysteine [PMID 35811015]; aflatoxin B1 [PMID 27153756, 30157460]; all-trans-retinoic acid [PMID 21934132]; belinostat [PMID 26272509, 27188386]; benzo[a]pyrene [PMID 27901495, 32234424]; bisphenol A [PMID 25181051, 29275510]; bisphenol F [PMID 31601247]; chromium(6+) [PMID 30690063]; cisplatin [PMID 27392435]; cyclosporin A [PMID 27989131]; dorsomorphin [PMID 27188386]; entinostat [PMID 26272509, 27188386]; fonofos [PMID 22847954]; fulvestrant [PMID 31601247]; iron dichloride [PMID 35984750]; lipopolysaccharide [PMID 35811015].
BMPER is affected by nickel sulfate [PMID 22714537]; panobinostat [PMID 26272509, 27188386]; parathion [PMID 22847954]; potassium chromate [PMID 22079256, 22714537]; propanal [PMID 26079696]; silicon dioxide [PMID 23806026]; sodium arsenite [PMID 22714537, 29301061, 34032870, 37682722]; terbufos [PMID 22847954]; trichostatin A [PMID 24935251, 26272509, 27188386]; valproic acid [PMID 23179753, 24383497, 24935251, 26272509, 27188386, 28001369].
BMPER is in a complex with RORA.